The mechanism of LAG3 inhibition of IFNG production by NK cells
The inhibitory receptor LAG3 affects NK cell IFN-γ production through glycolysis and the PSAT1/STAT1/IFNG pathway. Hongchi Ge, et al. mBio. 2025 Jun;16(6). PMC12153268, F7

Schematic illustration of the mechanism of LAG3 inhibition of IFN-γ production by NK cells. During HIV infection, the expression of LAG3 on NK cells is increased, thereby activating the cells, which in turn inhibits the PI3K/AKT/mTOR signaling pathway regulating glycolysis, thus limiting NK cell IFN-γ production through a reduction in glycolysis. Simultaneously, LAG3 suppresses the STAT1/IFNG pathway by upregulating PSAT1 expression, which in turn suppresses IFN-γ production in NK cells

Candidate Homo sapiens genes, from OCR of the figure and alias matching: HK2, MTOR, MYC, LAG3, STAT1, PSAT1, IFNG
